An enzyme class
Reactions measured:
- Coenzyme A + Triacylglycerol <-> Acyl-CoA + 1,2-Diacyl-sn-glycerol
- 1,2-Diacyl-sn-glycerol + 2,3-Dehydroacyl-CoA <-> Coenzyme A + Triacylglycerol
- Oleoyl-CoA + sn-1,2-Dioleoylglycerol <-> Coenzyme A + Trioleoylglycerol
- Butanoyl-CoA + 1,2-Dipalmitoyl glycerol <-> Coenzyme A + 1,2-Dipalmitoyl-3-butanoyl glycerol
- Hexanoyl-CoA + 1,2-Dipalmitoyl glycerol <-> Coenzyme A + 1,2-Dipalmitoyl-3-hexanoyl glycerol
- Palmitoyl-CoA + 1,2-Dipalmitoyl glycerol <-> Coenzyme A + Tripalmitin

EC 2.3.1.20, diacylglycerol O-acyltransferase (SABIO-RK enzyme)
Other names: acyl-CoA:1,2-diacyl-sn-glycerol O-acyltransferase; diglyceride acyltransferase; 1,2-diacylglycerol acyltransferase; diacylglycerol acyltransferase; diglyceride O-acyltransferase; palmitoyl-CoA-sn-1,2-diacylglycerol acyltransferase; acyl-CoA:1,2-diacylglycerol O-acyltransferase
Class: Transferases > Acyltransferases > Acyltransferases